Relations of Homo sapiens CDPF1 in Comparative Toxicogenomics Database, through Pathway Commons

CDPF1 is affected by 2,3,7,8-tetrachlorodibenzodioxine [PMID 29704546]; CH-223191 [PMID 29704546]; N(alpha)-methyl-L-tryptophan [PMID 31054353]; acrylamide [PMID 32763439]; aflatoxin B1 [PMID 28458013]; all-trans-retinoic acid [PMID 33167477]; benzo[a]pyrene [PMID 27901495]; bisphenol F [PMID 31601247]; doxorubicin [PMID 29803840]; fulvestrant [PMID 31601247]; sunitinib [PMID 31533062]; valproic acid [PMID 29154799, 37505509].